# AM7499
Type: synthetic organic

Targets:
- CB1 receptor [Cnr1] (agonist; pKi 8.6; rat; PMID 27367336)
- CB2 receptor [CNR2] (agonist; pKi 8.5; human; PMID 27367336)
- CB2 receptor [Cnr2] (agonist; pKi 10.0; mouse; PMID 27367336)